Reaction: 3-Carboxy-2,5-dihydro-5-oxofuran-2-acetate <-> 3-Carboxy-cis,cis-muconate (SABIO-RK)
Pathways: Benzoate degradation; Microbial metabolism in diverse environments
KEGG Reaction: R03308